Pathway figure: New dawn for cancer cell death: Emerging role of lipid metabolism
Paper: New dawn for cancer cell death: Emerging role of lipid metabolism. Chanjuan Zhang, et al. Mol Metab. 2022 Sep;63:101529. PMC9237930, F1
Candidate Homo sapiens genes, from OCR of the figure and alias matching: MIR185, MIR342, CD36, SCAP, ABCA1, LDLR, ACAT1, ALOX12, HMGCR, MIR183, FASN, CAV1, ROCK1, SQSTM1, CPT1A, EGFR, ATG7, LPCAT2

Caption: The role of lipid metabolism reprogramming in cancer cell death. (A) Increased exogenous lipid uptake by CD36 and LDLR promote carcinogenesis. (B) A network regulates the four systems and the entire transportation process. The elevated expression of ABCA1, HDL/ApoA-1, SR-B1 and CAV-1 accelerate cholesterol efflux, which lead to cancer cell apoptosis. (C) The increment of cholesterol esterification regulated by ACAT1 induces apoptosis. (D) Glucose increases N-glycosylation of SCAP, activates SREBPs, ultimately inhibits apoptosis of cancer cells. The biosynthesis pathway converts acetyl-CoA into cholesterol through HMGCs and HMGCR, which are the key speed-limiting enzymes. (E) The upregulation of enzymes promotes fatty acid synthesis and oxidation, then induces ferroptosis. (F) PLA2 and LPCAT2 induce LDs formation, stimulates cancer cell survival, and prevents apoptosis.
